Schematic diagram shows the effect of TTC36 on the feedback loop between Beta-catenin/TCF4 and Akt signaling cascades in GC
TTC36 inactivation induce malignant properties via Wnt-β-catenin pathway in gastric carcinoma. Lei Song, et al. J Cancer. 2021;12(9):2598-2609. PMC8040709, Figure 6

The schematic diagram shows the effect of TTC36 on the feedback loop between β-catenin/TCF4 and Akt signaling cascades in GC.
